EC 1.14.13.22: cyclohexanone monooxygenase (BRENDA) (part 2 of 5)

Protein in Acinetobacter calcoaceticus: studied in [Zambianchi 2002, Ottolina 2005, Lee 2007, Bucko 2011, van Beek 2017, Romero 2016, Zhang 2019]; NCIB 9871; inducible by cyclohexanone [Barclay 2001]; NCIMB 9871 [Zambianchi 2004, Colonna 2004, Colonna 2003, Doo 2009]; an inducible enzyme [Secundo 2005]
Reaction and mechanism in Acinetobacter calcoaceticus: cyclohexanone + NADPH + H+ + O2 = hexano-6-lactone + NADP+ + H2O (enantioselectivity) [Zambianchi 2002]
Natural substrates and products in Acinetobacter calcoaceticus: bicyclo[3.2.0]hept-2-en-6-one + NADPH + O2 -> ? (racemic substrate) [Zambianchi 2002]; bicyclo[3.2.0]hept-2-en-6-one + NADPH + O2 -> ? (recombinant in E. coli) [Zambianchi 2002]; methyl phenyl sulfide + NADPH + H+ + O2 -> (R)-methyl phenyl sulfoxide + NADP+ + H2O (recombinant in E. coli) [Zambianchi 2002]; cyclohexanone + NADPH + O2 -> 1-oxa-2-oxocycloheptane + NADP+ + H2O [Barclay 2001]; inductive growth on cyclohexanol, addition of cyclohexanone [Barclay 2001]; cyclohexanone + NADPH + O2 -> hexano-6-lactone + NADP+ + H2O [Zambianchi 2004, Colonna 2003, Secundo 2005]; cyclohexanone + NADPH + O2 -> epsilon-caprolactone + NADP+ + H2O [Colonna 2004]; cyclohexanone + NADPH + H+ + O2 -> epsilon-caprolactone + NADP+ + H2O [Lee 2007]; cyclohexanone + NADPH + H+ + O2 -> hexano-6-lactone + NADP+ + H2O [Doo 2009]
Substrates and products in Acinetobacter calcoaceticus: bicyclo[3.2.0]hept-2-en-6-one + NADPH + O2 -> ? (recombinant from E. coli) [Zambianchi 2002]; methyl phenyl sulfide + NADPH + H+ + O2 -> (R)-methyl phenyl sulfoxide + NADP+ + H2O (recombinant from E. coli) [Zambianchi 2002]; 2-hexyl-cyclopentanone + NADPH + O2 -> ? [Barclay 2001]; 4-methylcyclohexanone + NADPH + O2 -> 1-oxa-2-oxo-5-methylcycloheptane + NADP+ + H2O [Barclay 2001]; cyclohexanone + NADPH + O2 -> 6-hexanolide + NADP+ + H2O (product: product: epsilon-caprolactone i.e. 1-oxa-2-oxocycloheptane) [Barclay 2001]; 1,3-dithiane + NADPH + O2 -> (R)-1,3-dithiane-1-oxide + NADP+ + H2O [Zambianchi 2004]; cyclohexanone + NADPH + O2 -> hexano-6-lactone + NADP+ + H2O [Colonna 2004]; also catalyze the oxidation of several more secondary amines [Colonna 2004]; N-methylbenzylamine + NADPH + O2 -> N-benzyl-N-methylhydroxylamine + NADP+ + H2O [Colonna 2004, Colonna 2003]; can catalyze the asymmetric sulfoxidation of numerous alkyl aryl sulfides, dialkyl sulfides, 1,3-dithioacetals, organic cyclic sulfites, and the oxidation alkyl aryl amines [Colonna 2003]; (1aS,4aS,8aS)-8a-methylhexahydronaphthalene-1,6-dione + NADPH + O2 -> (5aR,9aS)-9a-methylhexahydrobenzo[b]oxepine-2,7-dione + NADP+ + H2O (WielandÂMiescher ketone, no activity with the (1aR,4aR,8aR)-stereoisomer, stereoselective formation of the cis-(5aR,9aS)-isomer) [Ottolina 2005]; (4aR,8aS)-8a-methylhexahydronaphthalene-1,6(2H,5H)-dione + NADPH + O2 -> (5aR,9aS)-9a-methylhexahydrobenzo[b]oxepine-2,7-dione + (4aS,6S,8aR)-6-hydroxy-8a-methyloctahydronaphthalen-1-one + NADP+ + H2O [Ottolina 2005]; 4a-methyltetrahydro-1aH-naphtho[1,8a-b]oxirene-2,5(3H,6H)-dione + NADPH + O2 -> (1R,3S,7S)-7-methyl-2,8-dioxatricyclo[5.5.0.01,3]dodecane-4,9-dione + NADP+ + H2O (product: enantiopure product) [Ottolina 2005]; BaeyerÂVilliger oxidation of racemic bicyclic diketones such as the WielandÂMiescher and the HajosÂParrish diketones and of some of their derivatives to the correspondent lactones in a highly regio- and enantioselective manner, overview [Ottolina 2005]; bicyclo[3.2.0]hept-2-en-6-one + NADPH + O2 -> ? [Secundo 2005]; the enzyme catalyses the NADPH-dependent enantioselective oxidation of ketones and of several heteroatoms such as nitrogen, sulfur, phosphorous and selenium present in organic compounds [Secundo 2005]; (2R,6S)-2,6-dimethylcyclohexanone + NADPH + O2 + H+ -> (3R,7S)-3,7-dimethyloxepan-2-one + NADP+ + H2O (product: 90% conversion at 20 h, 99% enantiomeric excess) [Doo 2009]
Substrates and products in Acinetobacter calcoaceticus: (3R)-3-(1-methylethenyl)cyclohexanone + NADPH + O2 + H+ -> (6S)-6-(1-methylethenyl)oxepan-2-one + NADP+ + H2O (product: 99% regioselectivity) [Doo 2009]; 1,4-dioxaspiro[4.5]decan-8-one + NADPH + O2 + H+ -> 1,4,8-trioxaspiro[4.6]undecan-9-one + NADP+ + H2O (product: 80% conversion at 20 h) [Doo 2009]; 2,2,6-trimethylcyclohexanone + NADPH + O2 + H+ -> 3,7,7-trimethyloxepan-2-one + NADP+ + H2O (product: 66% conversion at 20 h) [Doo 2009]; 2-hexylcyclopentanone + NADPH + O2 + H+ -> 6-hexyltetrahydro-2H-pyran-2-one + NADP+ + H2O (product: 82% conversion at 20 h) [Doo 2009]; 2-methylcyclohexanone + NADPH + O2 + H+ -> 7-methyloxepan-2-one + NADP+ + H2O [Doo 2009]; 2-phenylcyclohexanone + NADPH + O2 + H+ -> 7-phenyloxepan-2-one + NADP+ + H2O (product: 51% conversion at 20 h) [Doo 2009]; 2-propylcyclohexanone + NADPH + O2 + H+ -> (7S)-7-propyloxepan-2-one + NADP+ + H2O [Doo 2009]; 3,3,5-trimethylcyclohexanone + NADPH + O2 + H+ -> 4,6,6-trimethyloxepan-2-one + 4,4,6-trimethyloxepan-2-one + NADP+ + H2O (product: 91% conversion at 20 h, 1/1 isomer with 98% enantiomeric excess) [Doo 2009]; 3,4-dihydronaphthalen-2(1H)-one + NADPH + O2 + H+ -> 4,5-dihydro-3-benzoxepin-2(1H)-one + NADP+ + H2O (product: more than 95% conversion one isomer) [Doo 2009]; 3-methylcyclohexanone + NADPH + O2 + H+ -> (4S)-4-methyloxepan-2-one + (6R)-6-methyloxepan-2-one + NADP+ + H2O [Doo 2009]; 4-ethylcyclohexanone + NADPH + O2 + H+ -> (5S)-5-ethyloxepan-2-one + NADP+ + H2O (product: 98% enantiomeric excess) [Doo 2009]; 4-methylcyclohexanone + NADPH + O2 + H+ -> (5S)-5-methyloxepan-2-one + NADP+ + H2O (product: 98% enantiomeric excess) [Doo 2009]; 4-tert-butylcyclohexanone + NADPH + O2 + H+ -> (5S)-5-tert-butyloxepan-2-one + NADP+ + H2O (product: 88% conversion at 20 h, 99% enantiomeric excess) [Doo 2009]; octahydronaphthalen-1(2H)-one + NADPH + O2 + H+ -> octahydro-1-benzoxepin-2(3H)-one + octahydro-2-benzoxepin-1(3H)-one + NADP+ + H2O (product: 100% conversion two isomers octahydro-1-benzoxepin-2(3H)-one + octahydro-2-benzoxepin-1(3H)-one with ratio 2/1) [Doo 2009]; octahydronaphthalen-2(1H)-one + NADPH + O2 + H+ -> octahydro-3-benzoxepin-2(1H)-one + octahydro-2-benzoxepin-3(1H)-one + NADP+ + H2O (product: 66% conversion at 20 h, octahydro-2-benzoxepin-3(1H)-one is the major product) [Doo 2009]; bicyclo[3.2.0]hept-2-en-6-one + NADPH + H+ + O2 -> (1R,5S)-3-oxabicyclo-[3.3.0]oct-6-en-3-one + (1S,5R)-2-oxabicyclo-[3.3.0]oct-6-en-3-one + NADP+ + H2O [Bucko 2011]
Substrates and products in Acinetobacter calcoaceticus: 2-butanone + NADPH + H+ + O2 -> methyl propanoate + NADP+ + H2O [van Beek 2017]; 2-butanone + NADPH + H+ + O2 -> ethyl acetate + NADP+ + H2O (the ratio between the products methyl propanoate and ethyl acetate was found to be about 3:7 in the absence of any cosolvent) [Romero 2016]; 2-butanone + NADPH + H+ + O2 -> methyl propanoate + NADP+ + H2O (the ratio between the products methyl propanoate and ethyl acetate was found to be about 3:7 in the absence of any cosolvent) [Romero 2016]; acetophenone + NADPH + H+ + O2 -> ? [Romero 2016]; bicyclo[3.2.0]hept-2-en-6-one + NADPH + H+ + O2 -> ? [Romero 2016]; cyclobutanone + NADPH + H+ + O2 -> ? [Romero 2016]; cyclohexanone + NADPH + H+ + O2 -> hexano-6-lactone + NADP+ + H2O [Romero 2016, Zhang 2019]; cyclopentanone + NADPH + H+ + O2 -> ? [Romero 2016]; phenylacetone + NADPH + H+ + O2 -> ? [Romero 2016]; thioanisole + NADPH + H+ + O2 -> ? [Romero 2016, Zhang 2019]; 5-methoxy-2-methylthio-1H-benzimidazole + NADPH + H+ + O2 -> ? (poor substrate for wild-type) [Zhang 2019]; omeprazole sulfide + NADPH + H+ + O2 -> (S)-omeprazole + NADP+ + H2O (no substrae for wild-type) [Zhang 2019]
Cofactors in Acinetobacter calcoaceticus: NADPH [Zambianchi 2002, Zambianchi 2004, Colonna 2004, Colonna 2003, Ottolina 2005, Lee 2007]; FAD (one FAD non-covalently bound to one enzyme molecule) [Colonna 2004]; FAD (one FAD bound per enzyme molecule) [Colonna 2003]; FAD (flavoenzyme) [Secundo 2005]; NADPH (dependent on) [Secundo 2005]
Activators (+) in Acinetobacter calcoaceticus: the enzyme is inducible by cyclohexanone [Secundo 2005]
Inhibitors (-) in Acinetobacter calcoaceticus: 1,3-dithiane (substrate inhibition) [Zambianchi 2004]; cyclohexanone (substrate inhibition) [Lee 2007]
Ki in Acinetobacter calcoaceticus: 15 mM for 1,3-dithiane (pH 8.6, 25°C) [Zambianchi 2004]
KM in Acinetobacter calcoaceticus: 0.045 mM for 1,3-dithiane (pH 8.6, 25°C) [Zambianchi 2004]; 0.0014 mM for bicyclo[3.2.0]hept-2-en-6-one (pH 8.6, 25°C, recombinant and native enzyme) [Secundo 2005]; 0.009 mM for cyclohexanone (pH 7.0, 25°C) [Romero 2016]; 0.4 mM for Cyclopentanone (pH 7.0, 25°C) [Romero 2016]; 1 mM for thioanisole (pH 7.0, 25°C) [Romero 2016]; 3 mM for phenylacetone (pH 7.0, 25°C) [Romero 2016]; 13 mM for acetophenone (pH 7.0, 25°C) [Romero 2016]
kcat in Acinetobacter calcoaceticus: 0.16 s-1 for 2-butanone (pH 7.0, 25°C, mutant enzyme L435N) [van Beek 2017]; 0.19 s-1 for 2-butanone (pH 7.0, 25°C, mutant enzyme I491A) [van Beek 2017]; 0.2 s-1 for 2-butanone (pH 7.0, 25°C, mutant enzyme F281H) [van Beek 2017]; 0.24 s-1 for 2-butanone (pH 7.0, 25°C, mutant enzyme T56S/L244R/I491) [van Beek 2017]; 0.26 s-1 for 2-butanone (pH 7.0, 25°C, mutant enzyme T56S/I491A) [van Beek 2017]; 0.28 s-1 for 2-butanone (pH 7.0, 25°C, wild-type enzyme) [van Beek 2017]; 0.31 s-1 for 2-butanone (pH 7.0, 25°C, mutant enzyme L244R) [van Beek 2017]; 0.33 s-1 for 2-butanone (pH 7.0, 25°C, mutant enzyme T56S/L435N/I491) [van Beek 2017]; 0.41 s-1 for 2-butanone (pH 7.0, 25°C, mutant enzyme T56S/L244R) [van Beek 2017]; 0.47 s-1 for 2-butanone (pH 7.0, 25°C, mutant enzyme T56S) [van Beek 2017]; 0.3 s-1 for 2-butanone (pH 7.0, 25°C) [Romero 2016]; 0.4 s-1 for acetophenone (pH 7.0, 25°C) [Romero 2016]; 1 s-1 for Cyclopentanone (pH 7.0, 25°C) [Romero 2016]; 1 s-1 for phenylacetone (pH 7.0, 25°C) [Romero 2016]; 3 s-1 for thioanisole (pH 7.0, 25°C) [Romero 2016]; 4 s-1 for Cyclobutanone (pH 7.0, 25°C) [Romero 2016]; 4 s-1 for bicyclo[3.2.0]hept-2-en-6-one (pH 7.0, 25°C) [Romero 2016]; 6 s-1 for cyclohexanone (pH 7.0, 25°C) [Romero 2016]
kcat/KM in Acinetobacter calcoaceticus: 0.03 mM-1 s-1 for acetophenone (pH 7.0, 25°C) [Romero 2016]; 0.3 mM-1 s-1 for phenylacetone (pH 7.0, 25°C) [Romero 2016]; 3 mM-1 s-1 for Cyclopentanone (pH 7.0, 25°C) [Romero 2016]; 3 mM-1 s-1 for thioanisole (pH 7.0, 25°C) [Romero 2016]; 667 mM-1 s-1 for cyclohexanone (pH 7.0, 25°C) [Romero 2016]
Specific activity in Acinetobacter calcoaceticus: activity is dependent on substrate concentration and buffer conditions [Zambianchi 2002]; 9.1 µmol/min/mg (purified recombinant enzyme, substrate bicyclo[3.2.0]hept-2-en-6-one) [Secundo 2005]; 9.2 µmol/min/mg (purified native enzyme, substrate bicyclo[3.2.0]hept-2-en-6-one) [Secundo 2005]; activity below 0.1 micromol/min/mg protein, substrate cyclohexanone, induced (0.1 mM isopropylthiogalactoside) cell culture extracts, BHI medium or modified Riesenberg medium, 30°C [Doo 2009]; whole cell activity to produce epsilon-caprolactone from cyclohexanone: initially 72 micromol/min/g dry cells, linearly falling to 14-18 micromol/min/g dry cells, sodium-potassium phosphate buffer, pH 7.0 with glucose (transferred from modified Riesenberg medium used for cultivation), 30°C [Doo 2009]; 0.4 µmol/min/mg (substrate cyclohexanone, induced (1.0 mM isopropylthiogalactoside) cell culture extracts, modified Riesenberg medium, 30°C) [Doo 2009]; 0.5 µmol/min/mg (substrate cyclohexanone, induced (1.0 mM isopropylthiogalactoside) cell culture extracts, BHI medium, 30°C) [Doo 2009]
Variants in Acinetobacter calcoaceticus: F281H (cultures expressing the F281H variant produce 30 to 40% methyl propanoate, while the wild-type enzyme produce 26% methyl propanoate) [van Beek 2017]; I491A (cultures expressing the I491A variant produce 30 to 40% methyl propanoate, while the wild-type enzyme produce 26% methyl propanoate) [van Beek 2017]; I491A (mutant exhibits a significant improvement over the wild type enzyme in the desired regioselectivity using 2-butanone as a substrate (40% vs 26% methyl propanoate, respectively)) [van Beek 2017]; L244R (cultures expressing the L244R variant produce 30 to 40% methyl propanoate, while the wild-type enzyme produce 26% methyl propanoate) [van Beek 2017]; L435N (cultures expressing the L435N variant produce 30 to 40% methyl propanoate, while the wild-type enzyme produce 26% methyl propanoate) [van Beek 2017]; T56S (mutant, which exhibits a higher conversion yield (92%) and kcat (0.5/s) than wild type AcCHMO (52% and 0.3/s, respectively). The uncoupling rate for the T56S mutant is also significantly lower than that for the wild type enzyme) [van Beek 2017]; T56S/I491A (mutant with higher conversion and improved regioselectivity) [van Beek 2017]; T56S/L435N/I491A (mutant produces less total product than wild-type enzyme) [van Beek 2017]; F246Y/K326C/L426F/F432L/T433A/L435S/S438I/F505L (substrate specificity is markedly altered from substrate cyclohexanone toward the desired bulky substrate omeprazole sulfide despite an extremely poor activity) [Zhang 2019]; L143P/F246Y/K269E/K326C/L426F/F432L/T433A/L435S/S438I/F505L/N386S/I388K/M390I/E488K/S489C/W490R (50fold higher activity with substrate substrate omeprazole than mutant F246Y/K326C/L426F/F432L/T433A/L435S/S438I/F505L) [Zhang 2019]
Subunits in Acinetobacter calcoaceticus: monomer (1 * 60000) [Colonna 2004, Colonna 2003]; x * 61586.04, recombinant enzyme, mass spectrometry, x * 61583.54, native enzyme, mass spectrometry [Secundo 2005]
Molecular weight in Acinetobacter calcoaceticus: 60000 Da [Colonna 2004, Colonna 2003]
pH optimum in Acinetobacter calcoaceticus: 8.6 (assay at) [Secundo 2005]; 7 (assay at) [Lee 2007]
Temperature optimum in Acinetobacter calcoaceticus: 25 °C (assay at) [Zambianchi 2002, Secundo 2005]; 30 °C (assay at) [Lee 2007]
pH stability in Acinetobacter calcoaceticus: comparison of pH stability of crude, partially purified, and purified native and recombinant enzymes, overview [Secundo 2005]; 6 (48 h, purified recombinant enzyme: loss of 12% activity, native enzyme: loss of 24% activity) [Secundo 2005]; 8.6 (48 h, purified recombinant enzyme: loss of 15% activity, native enzyme: loss of 24% activity) [Secundo 2005]; 10 (48 h, purified recombinant enzyme: loss of 45% activity, native enzyme: loss of 82% activity) [Secundo 2005]
Thermal stability in Acinetobacter calcoaceticus: 37 °C (Tm-value) [Romero 2016]
Stability in Acinetobacter calcoaceticus: immobilization stabilizes [Zambianchi 2002]
Storage in Acinetobacter calcoaceticus: 25°C, 1 M sodium sulfate, half-life 1 week [Zambianchi 2002]; 25°C, half-life 1 day [Zambianchi 2002]; -18°C, crude homogenates, negligible loss of activity, 2 months [Barclay 2001]
Organic solvents in Acinetobacter calcoaceticus: acetonitrile (25 min incubation in 14% acetonitrile at 20°C, loss of activity) [Romero 2016]
Crystal structure in Acinetobacter calcoaceticus: structure of variant F246Y/K326C/L426F/F432L/T433A/L435S/S438I/F505L complexed with FAD, to 2.2 A resolution [Zhang 2019]
Cloning in Acinetobacter calcoaceticus: overexpression in Escherichia coli [Zambianchi 2002]; expressed in Escherichia coli TOP10 [Zambianchi 2004]; expressed in Escherichia coli [Colonna 2003]; expression in Escherichia coli [Ottolina 2005, Bucko 2011, van Beek 2017]; expression in Escherichia coli under control of a strong L-arabinose inducible promoter [Secundo 2005]; expression in Escherichia coli, optimization of CHMO expression conditions, high concentrations of cyclohexanone cause the formation of CHMO as inclusion bodies during the reaction period, co-expression with the NADPH-regenerating enzyme glucose 6-phosphate dehydrogenase, overview [Lee 2007]; PCR-amplification of chnB gene with template vector pMM4, cloning into pEKEx2 shuttle vector, expression in Corynebacterium glutamicum (ATCC13032) [Doo 2009]
Purification in Acinetobacter calcoaceticus: partially, recombinant from Escherichia coli [Zambianchi 2002]; industrial scale production [Barclay 2001]; partial purification of recombinant enzyme [Zambianchi 2004]; recombinant protein from Escherichia coli [Colonna 2003]; recombinant enzyme 21fold from Escherichia coli and native enzyme to homogeneity by ion exchange and affinity chromatography [Secundo 2005]; cells centrifuged, washed with reaction buffer (0.1 M glycine/NaOH buffer, pH 9.0), disruption by ultrasonic processor, centrifugation, supernatants used as crude enzyme extracts [Doo 2009]
Application in Acinetobacter calcoaceticus: synthesis (chiral catalysis for the laboratory-scale transformation of racemic and prochiral ketones to chiral lactones and organic sulfur compounds to optically active sulfoxides, as a whole cell preparation and as an isolated immobilized enzyme) [Zambianchi 2002]; synthesis (manufacturing of fine chemicals) [Colonna 2004]; synthesis (the enzyme in crude extract can be used for synthesis of enantiopure lactones, development of a simple and easy to handle method including a coupled NADPG regeneration system) [Ottolina 2005]; biotechnology (biocatalysis system for Baeyer-Villiger oxidations, the average specific oxidation rate and product molar yield based on reaction substrate reaches 0.15 g/g dry cells/h (21.9 micromol/min/g of dry cells), at high cell densities (20 g dry cells/l) the specific product formation rate is lower with 0.12 g/g dry cells/h and 17.5 micromol/min/g of dry cells (probably due to low availability of the energy source glucose), though absolute yield is 2fold higher) [Doo 2009]; synthesis (model enantioselective Baeyer-Villiger biooxidations of rac-bicyclo[3.2.0]hept-2-en-6-one to corresponding lactones (1R,5S)-3-oxabicyclo-[3.3.0]oct-6-en-3-one and (1S,5R)-2-oxabicyclo-[3.3.0]oct-6-en-3-one as important chiral synthons for the synthesis of bioactive compounds. Reactions are performed in the minireactor equipped with a column packed with encapsulated recombinant cells Escherichia coli overexpressing cyclohexanone monooxygenase. The cells are encapsulated in polyelectrolyte complex capsules formed by reaction of oppositely charged polymers. Encapsulated cells tested in inireactor exhibit high operational stability with 4 complete substrate conversions to products and 6 conversions above 80% within 14 repeated consecutive biooxidation tests. Encapsulated cells show high enzyme stability during 91 days of storage with substrate conversions above 80% up to 60 days of storage) [Bucko 2011]; synthesis (the enzyme catalyzes the Baeyer-Villiger oxidation of 2-butanone, yielding ethyl acetate and methyl propanoate as products. Methyl propanoate is of industrial interest as a precursor of acrylic plastic. Various residues near the substrate and NADP+ binding sites are subjected to saturation mutagenesis to enhance both the activity on 2-butanone and the regioselectivity toward methyl propanoate) [van Beek 2017]; analysis (effective halo-based selection method for mutant proteins using the solubility difference between the substrate (omeprazole sulfide) and product (esomeprazole)) [Zhang 2019]
Names used in Acinetobacter calcoaceticus: CHMO [Zambianchi 2002, Barclay 2001, Ottolina 2005, Secundo 2005, Lee 2007, Doo 2009, Romero 2016]; cyclohexanone:NADPH:oxygen oxidoreductase (lactone-forming) [Zambianchi 2004, Colonna 2004, Colonna 2003]; chnB protein [Doo 2009]; cyclohexanone monooxygenase [Doo 2009]

Protein in Acinetobacter johnsonii: chnB (Q9R2F5) [van Beek 2014, Milker 2017, Schmidt 2015, Schmidt 2018]; chnB (P12015) [BRENDA reference 764020, Hu 2020]
Substrates and products in Acinetobacter johnsonii: bicyclo[3.2.0]hept-2-en-6-one + NADPH + H+ + O2 -> ? (the enzyme produces all four possible lactones) [van Beek 2014]; cyclohexanone + NADPH + H+ + O2 -> hexano-6-lactone + NADP+ + H2O [van Beek 2014, Schmidt 2015]; 4-methylcyclohexanone + NADPH + H+ + O2 -> ? [Schmidt 2015]; 2-phenylcyclohexanone + NADPH + H+ + O2 -> 1-oxa-2-oxo-3-phenylcycloheptane + NADP+ + H2O [Hu 2020]; 3-phenylcyclobutanone+ NADPH + H+ + O2 -> 3-phenyloxolan-2-one + NADP+ + H2O [Hu 2020]; 3-phenylcyclohexanone + NADPH + H+ + O2 -> 1-oxa-2-oxo-4-phenylcycloheptane + NADP+ + H2O [Hu 2020]; 3-phenylcyclopentanone + NADPH + H+ + O2 -> 4-phenyloxan-2-one + NADP+ + H2O [Hu 2020]
KM in Acinetobacter johnsonii: 0.0007 mM for bicyclo[3.2.0]hept-2-en-6-one (pH 8.5, 20°C, mutant enzyme L323C/A325C) [van Beek 2014]; 0.0013 mM for bicyclo[3.2.0]hept-2-en-6-one (pH 8.5, 20°C, wild-type enzyme) [van Beek 2014]; 0.003 mM for cyclohexanone (pH 8.5, 20°C, mutant enzyme L323C/A325C) [van Beek 2014]; 0.0036 mM for cyclohexanone (pH 8.5, 20°C, wild-type enzyme) [van Beek 2014]; 0.013 mM for NADPH (pH 8.5, 20°C, mutant enzyme L323C/A325C) [van Beek 2014]; 0.016 mM for NADPH (pH 8.5, 20°C, wild-type enzyme) [van Beek 2014]; 0.003 mM for cyclohexanone (25°C, pH 8.0, mutant enzyme P254C/D290C) [Schmidt 2015]; 0.0046 mM for cyclohexanone (25°C, pH 8.0, wild-type enzyme) [Schmidt 2015]; 0.0109 mM for cyclohexanone (25°C, pH 8.0, mutant enzyme T415C/A463C) [Schmidt 2015]; 0.0138 mM for cyclohexanone (25°C, pH 8.0, mutant enzyme Y411C/A463C) [Schmidt 2015]; 0.0209 mM for cyclohexanone (25°C, pH 8.0, mutant enzyme T415C) [Schmidt 2015]
kcat in Acinetobacter johnsonii: 4.9 s-1 for bicyclo[3.2.0]hept-2-en-6-one (pH 8.5, 20°C, mutant enzyme L323C/A325C) [van Beek 2014]; 6.1 s-1 for cyclohexanone (pH 8.5, 20°C, mutant enzyme L323C/A325C) [van Beek 2014]; 13.4 s-1 for bicyclo[3.2.0]hept-2-en-6-one (pH 8.5, 20°C, wild-type enzyme) [van Beek 2014]; 14.2 s-1 for cyclohexanone (pH 8.5, 20°C, wild-type enzyme) [van Beek 2014]; 6.1 s-1 for cyclohexanone (25°C, pH 8.0, mutant enzyme P254C/D290C) [Schmidt 2015]; 6.15 s-1 for cyclohexanone (25°C, pH 8.0, mutant enzyme Y411C/A463C) [Schmidt 2015]; 38.5 s-1 for cyclohexanone (25°C, pH 8.0, wild-type enzyme) [Schmidt 2015]; 44.9 s-1 for cyclohexanone (25°C, pH 8.0, mutant enzyme T415C/A463C) [Schmidt 2015]; 57.4 s-1 for cyclohexanone (25°C, pH 8.0, mutant enzyme T415C) [Schmidt 2015]
Function in Acinetobacter johnsonii: metabolism (wild type elicits a kinetic isotope effect of 4.7 and 1.1 with 4(R)-[4-2H]NADPH and 4(S)-[4-2H]NADPH, respectively, consistent with transfer of the proR hydrogen to FAD) [BRENDA reference 764020]
Variants in Acinetobacter johnsonii: A255C/A293C (mutation results in an apparent Tm increase of 1.5°C) [van Beek 2014]; A325C/L483C (mutation results in an apparent Tm increase of 1.5°C) [van Beek 2014]; L323C/A325C (mutation results in an apparent Tm increase of 6°C and a 12fold increased half-life, the stabilizing disulfide bond, L323C/A325C, spans only one residue) [van Beek 2014]; R534stop (mutation results in an apparent Tm decrease of 1°C) [van Beek 2014]; T415C (most stable variant with a 30fold increased long-term stability (33% residual activity after 24 h incubation at 25°C), the melting temperature of the variant is increased by 6°C) [Schmidt 2015]; T415C/A463C (the melting temperature of the variant is increased by 5°C with simultaneous improved long-term stability) [Schmidt 2015]; Y411C/A463C (the most oxidatively stable variant Y411C-A463C retains nearly 60% activity after incubation with 25 mM H2O2 whereas the wild type retains only 16%) [Schmidt 2015]; D57A (variant retains stereospecificity for the proR hydrogen, substitution results in slow decomposition of the C4a-peroxyflavin intermediate in the presence of cyclohexanone) [BRENDA reference 764020]; R327K (variant lacks stereospecificity for hydride transfer and abstracts either the proR or proS hydrogen from NADPH) [BRENDA reference 764020]; F277I (mutation reverses stereoselectivity of wild-type) [Hu 2020]; F277P (mutation reverses stereoselectivity of wild-type) [Hu 2020]; F277V (mutation reverses stereoselectivity of wild-type) [Hu 2020]; F277W (mutation enhances stereoselectivity of wild-type) [Hu 2020]
Thermal stability in Acinetobacter johnsonii: 37 °C (Tm-value of mutant enzyme R534stop) [van Beek 2014]; 38 °C (Tm-value of wild-type enzyme) [van Beek 2014]; 40.5 °C (Tm-value of mutant enzymes A255C/A293C and A325C/L483C) [van Beek 2014]; 44 °C (Tm-value of mutant enzyme L323C/A325C) [van Beek 2014]; 25 °C (mutant T415C is the most stable variant with a 30fold increased long-term stability, 33% residual activity after 24 h incubation at 25°C) [Schmidt 2015]; 31.6 °C (Tm-value of wilde-type enzyme) [Schmidt 2015]; 36.4 °C (Tm-value of mutant enzyme T415C/A463C) [Schmidt 2015]; 37.5 °C (Tm-value of mutant enzyme T415C) [Schmidt 2015]
Cloning in Acinetobacter johnsonii: expression in Escherichia coli. The host organism is found capable of maintaining the NADPH requirements of the enzyme, providing a stable environment with sufficiently high levels of precursors for the protein itself, as well as for essential cofactors. However, due to the low concentration of FAD, it fails to fully saturate cyclohexanone monooxygenase in overexpression [Milker 2017]; expression in Escherichia coli [Schmidt 2015]; expression in Escherichia coli. A protocol is developed for an optimal and reproducible protein expression in microtiter plates showcased for the expression of the cyclohexanone monooxygenase (CMO) from Acinetobacter sp. NCIMB 9871. By emerging this protocol, several parameters concerning the expression medium, the cultivation temperatures, shaking conditions as well as time and induction periods for CHMO are investigated. A microtiter plate shaker with humidity and temperature control (Cytomat) (integrated in a robotic platform) is employed to obtain an even growth and expression over the plates. An optimized protocol provides a comprehensive overview of the key factors influencing a reproducible protein expression [Schmidt 2018]
Application in Acinetobacter johnsonii: synthesis (cyclohexanone monooxygenase (CHMO) from Acinetobacter sp. NCIMB 9871 is a prototype Baeyer-Villiger monooxygenases (BVMO). The enzyme shows an impressive substrate scope with a high chemo-, regio- and/or enantioselectivity. BVMO reactions are often difficult, if not impossible to achieve by chemical approaches and this makes these enzymes highly desired candidates for industrial applications. The industrial use is hampered by several factors related to the lack of stability of these biocatalysts. An easy computational method is used for the prediction of stabilizing disulfide bonds in the cyclohexanone monooxygenase-scaffold. The most promising predicted disulfide pairs are created and biochemically characterized. The T415C single point variant is the most stable variant with a 30fold increased long-term stability (33% residual activity after 24 h incubation at 25°C)) [Schmidt 2015]
Names used in Acinetobacter johnsonii: CHMO [van Beek 2014, Milker 2017, BRENDA reference 764020]; CHMO (prototype Baeyer-Villiger monooxygenases (BVMO)) [Schmidt 2015]

References:
[Zambianchi 2002] Zambianchi, F.; Pasta, P.; Carrea, G.; Colonna, S.; Gaggero, N.; Woodley, J.M. Use of isolated cyclohexanone monooxygenase from recombinant Escherichia coli as a biocatalyst for Baeyer-Villiger and sulfide oxidations (2002), Biotechnol. Bioeng., 78, 489-496.
[Barclay 2001] Barclay, S.S.; Woodley, J.M.; Lilly, M.D.; Spargo, P.L.; Pettman, A.J. Production of cyclohexanone monooxygenase from Acinetobacter calcoaceticus for large scale Baeyer-Villiger monooxygenase reactions (2001), Biotechnol. Lett., 23, 385-388.
[Zambianchi 2004] Zambianchi, F.; Raimondi, S.; Pasta, P.; Carrea, G.; Gaggero, N.; Woodley, J.M. Comparison of cyclohexanone monooxygenase as an isolated enzyme and whole cell biocatalyst for the enantioselective oxidation of 1,3-dithiane (2004), J. Mol. Catal. B, 31, 165-171.
[Colonna 2004] Colonna, S.; Pironti, V.; Carrea, G.; Pasta, P.; Zambianchi, F. Oxidation of secondary amines by molecular oxygen and cyclohexanone monooxygenase (2004), Tetrahedron, 60, 569-575.
[Colonna 2003] Colonna, S.; Pironti, V.; Pasta, P.; Zambianchi, F. Oxidation of amines catalyzed by cyclohexanone monooxygenase (2003), Tetrahedron Lett., 44, 869-871.
[Ottolina 2005] Ottolina, G.; de Gonzalo, G.; Carrea, G.; Danieli, B. Enzymatic Baeyer-Villiger oxidation of bicyclic diketones (2005), Adv. Synth. Catal., 347, 1035-1040.
[Secundo 2005] Secundo, F.; Zambianchi, F.; Crippa, G.; Carrea, G.; Tedeschi, G. Comparative study of the properties of wild type and recombinant cyclohexanone monooxygenase, an enzyme of synthetic interest (2005), J. Mol. Catal. B, 34, 1-6.
[Lee 2007] Lee, W.H.; Park, J.B.; Park, K.; Kim, M.D.; Seo, J.H. Enhanced production of epsilon-caprolactone by overexpression of NADPH-regenerating glucose 6-phosphate dehydrogenase in recombinant Escherichia coli harboring cyclohexanone monooxygenase gene (2007), Appl. Microbiol. Biotechnol., 76, 329-338.
[Doo 2009] Doo, E.H.; Lee, W.H.; Seo, H.S.; Seo, J.H.; Park, J.B. Productivity of cyclohexanone oxidation of the recombinant Corynebacterium glutamicum expressing chnB of Acinetobacter calcoaceticus (2009), J. Biotechnol., 142, 164-169.
[Bucko 2011] Bucko, M.; Schenkmayerova, A.; Gemeiner, P.; Vikartovska, A.; Mihovilovic, M.D.; Lacik, I. Continuous testing system for Baeyer-Villiger biooxidation using recombinant Escherichia coli expressing cyclohexanone monooxygenase encapsulated in polyelectrolyte complex capsules (2011), Enzyme Microb. Technol., 49, 284-288.
[van Beek 2017] van Beek, H.L.; Romero, E.; Fraaije, M.W. Engineering cyclohexanone monooxygenase for the production of methyl propanoate (2017), ACS Chem. Biol., 12, 291-299 .
[Romero 2016] Romero, E.; Castellanos, J.R.; Mattevi, A.; Fraaije, M.W. Characterization and crystal structure of a robust cyclohexanone monooxygenase (2016), Angew. Chem. Int. Ed. Engl., 55, 15852-15855 .
[van Beek 2014] van Beek, H.L.; Wijma, H.J.; Fromont, L.; Janssen, D.B.; Fraaije, M.W. Stabilization of cyclohexanone monooxygenase by a computationally designed disulfide bond spanning only one residue (2014), FEBS Open Bio, 4, 168-174 .
[Milker 2017] Milker, S.; Goncalves, L.C.P.; Fink, M.J.; Rudroff, F. Escherichia coli fails to efficiently maintain the activity of an important flavin monooxygenase in recombinant overexpression (2017), Front. Microbiol., 8, 2201 .
[Schmidt 2015] Schmidt, S.; Genz, M.; Balke, K.; Bornscheuer, U.T. The effect of disulfide bond introduction and related Cys/Ser mutations on the stability of a cyclohexanone monooxygenase (2015), J. Biotechnol., 214, 199-211 .
[Schmidt 2018] Schmidt, S.; Doerr, M.; Bornscheuer, U.T. Library Growth and Protein Expression Optimal and Reproducible Microtiter Plate Expression of Recombinant Enzymes in E. coli Using MTP Shakers (2018), Methods Mol. Biol., 1685, 145-156 .
[Zhang 2019] Zhang, Y.; Wu, Y.; Xu, N.; Zhao, Q.; Yu, H.; Xu, J. Engineering of cyclohexanone monooxygenase for the enantioselective synthesis of (S)-omeprazole (2019), ACS Sust. Chem. Eng., 7, 7218-7226 .
[BRENDA reference 764020] BRENDA reference 764020 
[Hu 2020] Hu, Y.; Xu, W.; Hui, C.; Xu, J.; Huang, M.; Lin, X.; Wu, Q. The mutagenesis of a single site for enhancing or reversing the enantio- or regiopreference of cyclohexanone monooxygenases (2020), Chem. Commun. (Camb.), 56, 9356-9359 .